cct5 (ZFIN:ZDB-GENE-030131-977)
Organism: Danio rerio
Type: Gene Ontology causal activity model

Annotated activities:
- cct5 acts causally upstream of or within skeletal muscle thin filament assembly [mutant phenotype: PMID 29320728]